RHEA:24780: C-13(2)-carboxypyropheophorbide a + H(+) = pyropheophorbide a + CO2

Left side:
- C-13(2)-carboxypyropheophorbide a [132-carboxypyropheophorbide a(2−)]: CHEBI:58743; formula C34H32N4O5, charge -2; SMILES C=Cc1c(C)c2cc3nc(c4c5[nH]c(cc6nc(cc1[nH]2)C(C)=C6CC)c(C)c5C(=O)[C@@H]4C(=O)[O-])[C@@H](CCC(=O)[O-])[C@@H]3C
- H(+) [hydron]: CHEBI:15378; formula H, charge 1; SMILES [H+]
Right side:
- pyropheophorbide a [pyropheophorbide a anion]: CHEBI:58742; formula C33H33N4O3, charge -1; SMILES C=Cc1c(C)c2cc3nc(c4c5[nH]c(cc6nc(cc1[nH]2)C(C)=C6CC)c(C)c5C(=O)C4)[C@@H](CCC(=O)[O-])[C@@H]3C
- CO2 [carbon dioxide]: CHEBI:16526; formula CO2, charge 0; SMILES O=C=O
Reaction SMILES (left to right): C=CC1=C(C)/C2=C/C3=N/C(=C4\C5=C(C(=O)[C@@H]4C(=O)[O-])/C(C)=C(/C=C4\N=C(/C=C/1N2)C(C)=C4CC)N5)[C@@H](CCC(=O)[O-])[C@@H]3C.[H+]>>C=CC1=C(C)/C2=C/C3=N/C(=C4/CC(=O)C5=C4NC(=C\5C)/C=C4\N=C(/C=C/1N2)C(C)=C4CC)[C@@H](CCC(=O)[O-])[C@@H]3C.O=C=O
Status: approved, chemically balanced.
Cross-references: MetaCyc RXN-13939; KEGG R08976
Comment: RHEA:24780 part of RHEA:32483

Literature: PMID:16228561
